MAP3K3: innate immunity interactions
Curated in InnateDB. Organism: Homo sapiens.

- Complex of 3 interactors (physical association). coimmunoprecipitation, kidney cell line, PMID 17197697
- IKBKB physically interacts with MAP3K3 (physical interaction). anti tag coimmunoprecipitation, kidney cell line, PMID 15572679
- MAP2K5 interacts with MAP3K3 (physical association). isothermal titration calorimetry, PMID 17985933; pull down, PMID 17985933; tandem affinity purification, PMID 14743216; affinity chromatography technology, PMID 14743216; affinity chromatography technology, PMID 11073940; affinity chromatography technology, PMID 19903815; affinity chromatography technology, PMID 12813044; proximity ligation assay, PMID 25241761
- MAP3K3 interacts with Ripk4 (physical association). anti tag coimmunoprecipitation, kidney cell line, PMID 12676934
- MAP3K3 physically interacts with MAP3K7 (physical interaction). anti tag coimmunoprecipitation, kidney cell line, PMID 16260783; two hybrid, PMID 16260783
- MAP3K3 physically interacts with Map2k5 (physical interaction). two hybrid, PMID 12813044; anti tag coimmunoprecipitation, PMID 12813044; gst pull down, PMID 12813044
- Phosphorylation of Map2k1 by MAP3K3 (phosphorylation; MAP3K3 as enzyme, Map2k1 as enzyme target). in-gel kinase assay, kidney cell line, PMID 11343802
- Phosphorylation of Ripk4 by MAP3K3 (phosphorylation reaction; MAP3K3 as enzyme, Ripk4 as enzyme target). in-gel kinase assay, kidney cell line, PMID 12676934
- Phosphorylation of Map2k4 by MAP3K3 (phosphorylation; MAP3K3 as enzyme, Map2k4 as enzyme target). in-gel kinase assay, kidney cell line, PMID 11343802
- Phosphorylation of MAP2K3 by MAP3K3 (phosphorylation reaction; MAP3K3 as enzyme, MAP2K3 as enzyme target). in-gel kinase assay, PMID 12761204
- Phosphorylation of MAP3K3 by MAP3K3 (phosphorylation; MAP3K3 as enzyme, MAP3K3 as enzyme target). in-gel kinase assay, kidney cell line, PMID 11343802; in-gel kinase assay, kidney cell line, PMID 15572679
- Phosphorylation of MAP3K3 by SGK1 (phosphorylation reaction; SGK1 as enzyme, MAP3K3 as enzyme target). in-gel kinase assay, PMID 12761204
- RIPK1 interacts with MAP3K3 (physical association). anti tag coimmunoprecipitation, kidney cell line, PMID 15572679; coimmunoprecipitation, kidney cell line, PMID 14585994; coimmunoprecipitation, epithelial cell, colorectal cancer cell line, PMID 15047705; affinity chromatography technology, PMID 11429546
- YWHAQ interacts with MAP3K3 (physical association). anti tag coimmunoprecipitation, kidney cell line, PMID 18308725; tandem affinity purification, PMID 14743216